Curated chemical-gene interactions, Comparative Toxicogenomics Database
Organism: Bos taurus

The compound results in decreased activity of protein:
- ACE (PMID 34352275)

Compound: Fosinopril (MeSH D017328)
